# 3alpha,11beta,17alpha-Trihydroxy-5beta-pregnan-20-one
KEGG compound C15403
Also called: Tetrahydro-21-deoxycortisol

[Properties]
- Formula: C21H34O4
- Exact mass: 350.2457
- Mol weight: 350.49

[Cross-references]
- PubChem: 17396400
- ChEBI: 79904
- J-GLOBAL: J846.207K
